insA1B1AB1
Escherichia coli K-12 MG1655, RegulonDB 14.5

Location: 19811-20508, reverse strand
Promoter sequences: the transcription start is the capital letter

Genes in order:
1. insA1 (b0022): IS1 family protein InsA
2. insAB1 (None): InsAB' transposase
3. insB1 (b0021): IS1 family protein InsB

Transcription units:
- insA1, insB1, insAB1. Weak evidence.
